LAMA3: pathway-derived functional interactions
Reactome functional interaction network. Organism: Homo sapiens.

- LAMA3 acts on [activation] CDC42, PRNP, RAC1.
- LAMA3 acts on [catalysis, same complex] FYN.
- LAMA3 is acted on by [catalysis, same complex, shared input] PTK2, PTK2B.
- LAMA3 is acted on by [catalysis] BMP1, MMP12, MMP13, MMP14, MMP19, MMP2, MMP20, MMP3, MMP7, PLG, TMPRSS6.
- LAMA3 is acted on by [expression control] SRF, YY1.
- LAMA3 is functionally linked, without direction, to [same complex, same reaction] CHRM1, CHRNA1.
- LAMA3 is functionally linked, without direction, to [same complex, shared input] ACTB, ACTBL2, ACTG1, ACTN1, ACTN2, ACTN4, AGRN, ARHGEF6, ARHGEF7, CAV1, CD151, COL17A1, DAG1, DMBT1, DMD, DST, FLNA, FLNB, HSPG2, ITGA1, ITGA10, ITGA11, ITGA2, ITGA2B, ITGA3, ITGA4, ITGA5, ITGA6, ITGA7, ITGA8, ITGA9, ITGAD, ITGAE, ITGAL, ITGAM, ITGAV, ITGAX, ITGB1, ITGB2, ITGB4, ITGB5, ITGB6, ITGB7, ITGB8, ITGBL1, JAK2, NID1, NID2, NTN4, PAK2, PAK3, PAK4, PAK5, PAK6, PLEC, RAPSN, RPSA, SDC2, SDC4, VCL.
- LAMA3 is functionally linked, without direction, to [same complex] COL10A1, COL11A1, COL11A2, COL12A1, COL13A1, COL14A1, COL15A1, COL16A1, COL1A1, COL1A2, COL20A1, COL27A1, COL2A1, COL3A1, COL4A1, COL4A2, COL4A3, COL4A4, COL4A5, COL4A6, COL5A1, COL5A2, COL5A3, COL6A1, COL6A2, COL6A3, COL8A1, COL8A2, COL9A1, COL9A2, COL9A3, FN1, LAMB1, LAMB2, LAMB3, LAMC1, LAMC2.
- LAMA3 is functionally linked, without direction, to [shared input] LIMS1, PARVA, PARVB.